sat1a.1 (ZFIN:ZDB-GENE-050913-41)
GO-CAM causal activity model. Organism: Danio rerio.

Annotated activities:
- sat1a.1 has diamine N-acetyltransferase activity [direct assay: PMID 23326562]